Olea europaea pollen Drug Metabolism (SMP0128251)

Organism: Homo sapiens
Category: Metabolic

Compounds and other labels in the diagram
Amino acids; Protein